Target: notch receptor 1
Class: protein
Family: Notch receptors
Genes: human NOTCH1; mouse Notch1; rat Notch1

Ligands:
1. Endogenous: Jagged2 [JAG2] (agonist; human; PMID 9315665)
2. brontictuzumab (antibody, binding, selective; pKd 8.4; human)
3. IMR-1 (inhibitor, binding; pKd 5.0; human; PMID 27197169)